L-valine biosynthesis in Streptococcus pneumoniae (strain JJA)

Class: Amino-acid biosynthesis

Sub-pathway: L-valine from pyruvate
Step 2 of 4: Ketol-acid reductoisomerase (NADP(+)), gene ilvC (SPJ_0430), UniProt C1CCK9, EC 1.1.1.86
  (2R)-2,3-dihydroxy-3-methylbutanoate + NADP(+) = (2S)-2-acetolactate + NADPH + H(+) [RHEA:22068]
  (2R,3R)-2,3-dihydroxy-3-methylpentanoate + NADP(+) = (S)-2-ethyl-2-hydroxy-3-oxobutanoate + NADPH + H(+) [RHEA:13493]
  Cofactors: Mg(2+)
  Function: Involved in the biosynthesis of branched-chain amino acids (BCAA). Catalyzes an alkyl-migration followed by a ketol-acid reduction of (S)-2-acetolactate (S2AL) to yield (R)-2,3-dihydroxy-isovalerate. In the isomerase reaction, S2AL is rearranged via a Mg-dependent methyl migration to produce 3-hydroxy-3-methyl-2-ketobutyrate (HMKB). In the reductase reaction, this 2-ketoacid undergoes a metal-dependent reduction by NADPH to yield (R)-2,3-dihydroxy-isovalerate.
  Evidence for the pathway: by sequence model
Step 3 of 4: Dihydroxy-acid dehydratase, gene ilvD (SPJ_2151), UniProt C1CH59, EC 4.2.1.9
  (2R)-2,3-dihydroxy-3-methylbutanoate => 3-methyl-2-oxobutanoate + H2O [RHEA:24809]
  (2R,3R)-2,3-dihydroxy-3-methylpentanoate => (S)-3-methyl-2-oxopentanoate + H2O [RHEA:27694]
  Cofactors: [2Fe-2S] cluster, Mg(2+)
  Evidence for the pathway: by sequence model
